Curated chemical-gene interactions, Comparative Toxicogenomics Database (part 9 of 50)
Organism: Mus musculus

- the compound promotes the reaction [PTEN gene mutant form results in increased secretion of GPT protein] (PMID 27022031)
- N-(1,2,3,5,6,7-hexahydro-S-indacen-4-ylcarbamoyl)-4-(2-hydroxy-2-propanyl)-2-furansulfonamide inhibits the reaction [[the compound co-treated with bavachinin] results in increased expression of GPT protein] (PMID 38969277)
- obeticholic acid inhibits the reaction [[triptolide co-treated with the compound] results in increased expression of GPT protein] (PMID 36328986)
- Plant Extracts inhibits the reaction [[the compound co-treated with Galactosamine] results in increased expression of GPT protein] (PMID 30236599)
- RNF31 protein affects the reaction [[the compound co-treated with Galactose] results in increased expression of GPT protein] (PMID 34416243)
- S-allylcysteine inhibits the reaction [[the compound co-treated with Galactosamine] results in increased activity of GPT protein] (PMID 32453893)
- Silymarin inhibits the reaction [[the compound co-treated with Galactosamine] results in increased expression of GPT protein] (PMID 30236599)
- Sirolimus inhibits the reaction [Ethylene Chlorohydrin promotes the reaction [the compound results in increased activity of GPT protein]] (PMID 31499194)
- TLR4 protein affects the reaction [the compound results in increased expression of GPT protein] (PMID 37177863)
- [TLR4 protein co-treated with TNFRSF1A protein] affects the reaction [IL10 protein inhibits the reaction [the compound results in increased expression of GPT protein]] (PMID 37177863)
- [TLR4 protein co-treated with TNFRSF1A protein] affects the reaction [the compound results in increased expression of GPT protein] (PMID 37177863)
- TNFRSF1A protein affects the reaction [IL10 protein inhibits the reaction [the compound results in increased expression of GPT protein]] (PMID 37177863)
- [triptolide co-treated with the compound] results in increased expression of GPT protein (PMID 36328986)
- GPX1 protein affects the reaction [[the compound co-treated with IFNG protein] results in increased metabolism of Nitric Oxide] (PMID 11498278)
- the compound inhibits the reaction [Indirubin E804 results in decreased expression of GPX1 mRNA] (PMID 23107598)
- Lutein inhibits the reaction [the compound results in decreased expression of GPX1 mRNA] (PMID 22040935)
- lycium barbarum polysaccharide inhibits the reaction [the compound results in decreased activity of GPX1 protein] (PMID 35099110)
- [Organoselenium Compounds co-treated with the compound] results in increased expression of GPX1 protein (PMID 20883674)
- Selenium deficiency inhibits the reaction [the compound results in increased expression of GPX1 protein] (PMID 21775527)
- 3,4-dihydroxybenzohydroxamic acid inhibits the reaction [the compound results in decreased expression of GPX2 mRNA] (PMID 25843059)
- methyldithiocarbamate inhibits the reaction [the compound results in increased expression of GPX3 mRNA] (PMID 19339665)
- KCNJ10 protein promotes the reaction [the compound results in increased phosphorylation of GRIN2B protein] (PMID 34474083)
- Memantine inhibits the reaction [the compound results in increased phosphorylation of GRIN2B protein] (PMID 34474083)
- [Tetrachlorodibenzodioxin co-treated with the compound] results in decreased methylation of GRPEL2 gene (PMID 21212295)
- baicalein inhibits the reaction [the compound results in increased expression of GSDMD protein] (PMID 38664950)
- bavachinin promotes the reaction [the compound results in increased expression of GSDMD mRNA] (PMID 38969277)
- Chlorquinaldol inhibits the reaction [[the compound co-treated with Nigericin] results in increased cleavage of and results in increased secretion of GSDMD protein] (PMID 36002070)
- Hirudins inhibits the reaction [[the compound co-treated with Adenosine Triphosphate] results in increased expression of and results in increased cleavage of GSDMD protein] (PMID 34212273)
- leojaponin inhibits the reaction [[Nigericin co-treated with the compound] results in increased cleavage of GSDMD protein] (PMID 34118343)
- [the compound co-treated with Adenosine Triphosphate] results in increased expression of and results in increased cleavage of GSDMD protein (PMID 34212273)
- [the compound co-treated with bavachinin] results in increased cleavage of GSDMD protein (PMID 38969277)
- [the compound co-treated with Nigericin] results in increased cleavage of and results in increased secretion of GSDMD protein (PMID 36002070)
- [the compound results in increased susceptibility to bavachinin] which results in increased cleavage of GSDMD protein (PMID 38969277)
- Luteolin inhibits the reaction [the compound results in increased expression of GSDMD protein] (PMID 37379125)
- ML-265 inhibits the reaction [the compound results in increased expression of GSDMD protein] (PMID 38218310)
- [Nigericin co-treated with the compound] results in increased cleavage of GSDMD protein (PMID 34118343)
- obeticholic acid inhibits the reaction [[triptolide co-treated with the compound] results in increased cleavage of GSDMD protein] (PMID 36328986)
- PF-543 inhibits the reaction [the compound results in increased expression of GSDMD protein] (PMID 38218310)
- [triptolide co-treated with the compound] results in increased cleavage of GSDMD protein (PMID 36328986)
- 2-(4-morpholinyl)-8-phenyl-4H-1-benzopyran-4-one inhibits the reaction [Drugs, Chinese Herbal inhibits the reaction [the compound results in decreased phosphorylation of GSK3B protein]] (PMID 34874107)
- Donepezil inhibits the reaction [the compound results in decreased phosphorylation of GSK3B protein] (PMID 34874107)
- Drugs, Chinese Herbal inhibits the reaction [the compound results in decreased phosphorylation of GSK3B protein] (PMID 34874107)
- Fulvestrant inhibits the reaction [notoginsenoside R1 inhibits the reaction [the compound results in decreased expression of GSK3B protein modified form]] (PMID 23170834)
- notoginsenoside R1 inhibits the reaction [the compound results in decreased expression of GSK3B protein modified form] (PMID 23170834)
- palmatine inhibits the reaction [the compound results in decreased phosphorylation of GSK3B protein] (PMID 37815058)
- Wortmannin inhibits the reaction [notoginsenoside R1 inhibits the reaction [the compound results in decreased expression of GSK3B protein modified form]] (PMID 23170834)
- Dexamethasone affects the reaction [the compound affects the activity of GSR protein] (PMID 37177863)
- Dexamethasone affects the reaction [[the compound co-treated with IL10 protein] affects the activity of GSR protein] (PMID 37177863)
- GSR protein affects the reaction [the compound results in increased expression of IL6 mRNA] (PMID 37510359)
- [the compound co-treated with IL10 protein] affects the activity of GSR protein (PMID 37177863)
- [the compound co-treated with Methylene Chloride] results in increased activity of GSR protein (PMID 15563889)
- [TLR4 co-treated with TNFRSF1A protein] affects the reaction [the compound affects the activity of GSR protein] (PMID 37177863)
- TLR4 protein affects the reaction [the compound affects the activity of GSR protein] (PMID 37177863)
- TLR4 protein affects the reaction [[the compound co-treated with IL10 protein] affects the activity of GSR protein] (PMID 37177863)
- TLR4 protein affects the reaction [TNFRSF1A protein affects the reaction [the compound affects the activity of GSR protein]] (PMID 37177863)
- TLR4 protein affects the reaction [TNFRSF1A protein affects the reaction [[the compound co-treated with IL10 protein] affects the activity of GSR protein]] (PMID 37177863)
- [TLR4 protein co-treated with TNFRSF1A protein] affects the reaction [[the compound co-treated with IL10 protein] affects the activity of GSR protein] (PMID 37177863)
- TNFRSF1A protein affects the reaction [the compound affects the activity of GSR protein] (PMID 37177863)
- TNFRSF1A protein affects the reaction [[the compound co-treated with IL10 protein] affects the activity of GSR protein] (PMID 37177863)
- TNFRSF1A protein affects the reaction [TLR4 protein affects the reaction [the compound affects the activity of GSR protein]] (PMID 37177863)
- TNFRSF1A protein affects the reaction [TLR4 protein affects the reaction [[the compound co-treated with IL10 protein] affects the activity of GSR protein]] (PMID 37177863)
- the compound inhibits the reaction [beta-Naphthoflavone results in increased expression of GSTA1 mRNA] (PMID 15627257)
- the compound inhibits the reaction [Indirubin E804 results in decreased expression of GSTM1 mRNA] (PMID 23107598)
- GSTP1 protein inhibits the reaction [the compound results in increased degradation of NFKBIA protein] (PMID 16023107)
- GSTP1 protein inhibits the reaction [the compound results in increased expression of TNF mRNA] (PMID 16023107)
- GSTP1 protein inhibits the reaction [the compound results in increased phosphorylation of MAPK14 protein] (PMID 16023107)
- GSTP1 protein inhibits the reaction [the compound results in increased phosphorylation of MAPK1 protein] (PMID 16023107)
- GSTP1 protein inhibits the reaction [the compound results in increased phosphorylation of MAPK3 protein] (PMID 16023107)
- GSTP1 protein inhibits the reaction [the compound results in increased phosphorylation of MAPK8 protein] (PMID 16023107)
- GSTP1 protein inhibits the reaction [the compound results in increased phosphorylation of MAPK9 protein] (PMID 16023107)
- GSTP1 protein inhibits the reaction [the compound results in increased secretion of TNF protein] (PMID 16023107)
- [the compound co-treated with Benzo(a)pyrene] affects the activity of GUSB protein (PMID 26438400)
- [[lead acetate results in increased abundance of Lead] co-treated with [the compound co-treated with IFNG protein]] results in increased expression of H2 protein (PMID 34352350)
- [sodium arsenite results in increased abundance of Arsenic] inhibits the reaction [the compound results in increased expression of H2 protein] (PMID 33049506)
- daidzein inhibits the reaction [the compound results in increased expression of H2-AB1 protein] (PMID 21945492)
- [Tetrachlorodibenzodioxin co-treated with the compound] results in decreased methylation of H2-M5 gene (PMID 21212295)
- IL6 protein affects the reaction [the compound results in increased expression of HAMP mRNA] (PMID 17255318)
- sulforaphane inhibits the reaction [the compound results in increased expression of HAMP mRNA] (PMID 21303654)
- TLR4 protein affects the reaction [the compound results in increased expression of HAMP mRNA] (PMID 17255318)
- 6-chloro-2,3,4,9-tetrahydro-1H-carbazole-1-carboxamide inhibits the reaction [catalpol inhibits the reaction [the compound results in increased expression of HAVCR1 protein]] (PMID 37436358)
- [[Air Pollutants results in increased abundance of Particulate Matter] which co-treated with the compound] results in increased expression of HAVCR1 protein (PMID 35098763)
- catalpol inhibits the reaction [the compound results in increased expression of HAVCR1 protein] (PMID 37436358)
- (+)-JQ1 compound inhibits the reaction [the compound results in increased expression of HELZ2 mRNA] (PMID 25890327)
- 1,2-dioleoyl-sn-glycero-3-phosphoglycerol promotes the reaction [[the compound results in increased susceptibility to Silicon Dioxide] which results in increased activity of HEXB protein] (PMID 36860548)
- [the compound results in increased susceptibility to Silicon Dioxide] which results in increased activity of HEXB protein (PMID 36860548)
- [Tetrachlorodibenzodioxin co-treated with the compound] results in increased methylation of HGS gene (PMID 21212295)
- 2-(4-morpholinyl)-8-phenyl-4H-1-benzopyran-4-one inhibits the reaction [the compound results in increased expression of HIF1A mRNA] (PMID 34978009)
- 2-(4-morpholinyl)-8-phenyl-4H-1-benzopyran-4-one inhibits the reaction [the compound results in increased expression of HIF1A protein] (PMID 34978009)
- diallyl trisulfide inhibits the reaction [[the compound co-treated with Uric Acid] results in increased expression of HIF1A mRNA] (PMID 36796188)
- HIF1A protein promotes the reaction [the compound results in increased expression of IL6 mRNA] (PMID 21307008)
- HIF1A protein promotes the reaction [the compound results in increased expression of TNF mRNA] (PMID 21307008)
- idelalisib inhibits the reaction [the compound results in increased expression of HIF1A protein] (PMID 34978009)
- [the compound co-treated with Uric Acid] results in increased expression of HIF1A mRNA (PMID 36796188)
- methyldithiocarbamate inhibits the reaction [the compound results in increased expression of HIF1A mRNA] (PMID 19339665)
- Propofol inhibits the reaction [the compound results in increased expression of HIF1A mRNA] (PMID 21307008)
- Propofol inhibits the reaction [the compound results in increased expression of HIF1A protein] (PMID 21307008)
- Rosmarinic Acid promotes the reaction [the compound results in decreased expression of HIF1A protein] (PMID 38103880)
- [Tetrachlorodibenzodioxin co-treated with the compound] results in decreased methylation of HIGD2A gene (PMID 21212295)
- TLR4 protein affects the reaction [the compound results in decreased expression of HJV mRNA] (PMID 17255318)
- Acetylcysteine inhibits the reaction [NOX4 protein promotes the reaction [[the compound co-treated with IFNG1 protein] results in increased expression of HK2 protein]] (PMID 36762617)
- [the compound co-treated with IFNG1 protein] results in increased expression of HK2 protein (PMID 36762617)
- NOX4 protein affects the reaction [the compound results in increased expression of HK2 protein] (PMID 36762617)
- NOX4 protein promotes the reaction [[the compound co-treated with IFNG1 protein] results in increased expression of HK2 protein] (PMID 36762617)
- Adenosine Triphosphate promotes the reaction [the compound results in increased expression of and results in increased secretion of HMGB1 protein] (PMID 29545090)
- Adenosine Triphosphate promotes the reaction [the compound results in increased expression of HMGB1 mRNA] (PMID 29545090)
- benzyloxycarbonyltyrosyl-valyl-alanyl-aspartic acid fluoromethyl ketone inhibits the reaction [the compound results in increased expression of and results in increased secretion of HMGB1 protein] (PMID 29545090)
- benzyloxycarbonyltyrosyl-valyl-alanyl-aspartic acid fluoromethyl ketone inhibits the reaction [the compound results in increased expression of HMGB1 mRNA] (PMID 29545090)
- benzyloxycarbonyltyrosyl-valyl-alanyl-aspartic acid fluoromethyl ketone promotes the reaction [Glyburide inhibits the reaction [the compound results in increased expression of HMGB1 protein]] (PMID 29545090)
- Glyburide inhibits the reaction [the compound results in increased expression of and results in increased secretion of HMGB1 protein] (PMID 29545090)
- Glyburide inhibits the reaction [the compound results in increased expression of HMGB1 mRNA] (PMID 29545090)
- Lidocaine inhibits the reaction [the compound results in increased expression of and results in increased localization of HMGB1 protein] (PMID 21288974)
- Lidocaine inhibits the reaction [the compound results in increased expression of HMGB1 mRNA] (PMID 21288974)
- the compound results in increased expression of and results in increased localization of HMGB1 protein (PMID 21288974)
- the compound results in increased expression of and results in increased secretion of HMGB1 protein (PMID 29545090)
- sesamol inhibits the reaction [the compound results in increased expression of HMGB1 protein] (PMID 30261164)
- zinc protoporphyrin inhibits the reaction [sesamol inhibits the reaction [the compound results in increased expression of HMGB1 protein]] (PMID 30261164)
- 17-hydroxyjolkinolide B promotes the reaction [the compound results in increased expression of HMOX1 mRNA] (PMID 22080918)
- 17-hydroxyjolkinolide B promotes the reaction [the compound results in increased expression of HMOX1 protein] (PMID 22080918)
- 4-(4-fluorophenyl)-2-(4-hydroxyphenyl)-5-(4-pyridyl)imidazole inhibits the reaction [the compound results in increased expression of HMOX1 mRNA] (PMID 26505893)
- 6-chloro-2,3,4,9-tetrahydro-1H-carbazole-1-carboxamide inhibits the reaction [catalpol inhibits the reaction [the compound results in decreased expression of HMOX1 protein]] (PMID 37436358)
- 8-oxoberberine promotes the reaction [[the compound co-treated with Galactosamine] results in increased expression of HMOX1 mRNA] (PMID 35691465)
- 8-oxoberberine promotes the reaction [[the compound co-treated with Galactosamine] results in increased expression of HMOX1 protein] (PMID 35691465)
- catalpol inhibits the reaction [the compound results in decreased expression of HMOX1 protein] (PMID 37436358)
- [chromium mesoporphyrin inhibits the reaction [Curcumin inhibits the reaction [the compound results in increased expression of ICAM1 protein]]] which results in increased expression of HMOX1 protein (PMID 17973899)
- [cobaltiprotoporphyrin co-treated with the compound] results in increased expression of HMOX1 protein (PMID 33049506)
- cobaltiprotoporphyrin promotes the reaction [the compound results in increased expression of HMOX1 protein] (PMID 25171655)
- copper protoporphyrin IX promotes the reaction [the compound results in increased expression of HMOX1 protein] (PMID 24003391)
- [Curcumin inhibits the reaction [the compound results in increased expression of ICAM1 protein]] which results in increased expression of HMOX1 protein (PMID 17973899)
- Dexamethasone inhibits the reaction [the compound results in decreased expression of HMOX1 protein] (PMID 26363199)
- Dinoprostone inhibits the reaction [copper protoporphyrin IX promotes the reaction [the compound results in increased expression of HMOX1 protein]] (PMID 24003391)
- Dinoprostone inhibits the reaction [KT 5720 promotes the reaction [the compound results in increased activity of HMOX1 protein]] (PMID 24003391)
- Dinoprostone inhibits the reaction [the compound results in increased activity of HMOX1 protein] (PMID 24003391)
- Dinoprostone inhibits the reaction [the compound results in increased expression of HMOX1 protein] (PMID 24003391)
- [Dust co-treated with the compound] results in increased expression of HMOX1 mRNA (PMID 29689377)
- [Eicosapentaenoic Acid co-treated with procyanidin B3] promotes the reaction [the compound results in increased expression of HMOX1 mRNA] (PMID 22169119)
- Eicosapentaenoic Acid promotes the reaction [the compound results in increased expression of HMOX1 mRNA] (PMID 22169119)
- Ethanol promotes the reaction [the compound results in increased expression of HMOX1 protein] (PMID 20861358)
- Fluoxetine inhibits the reaction [the compound results in decreased expression of HMOX1 protein] (PMID 36169195)
- Hemin promotes the reaction [[the compound co-treated with Galactosamine] results in increased expression of HMOX1 mRNA] (PMID 35691465)
- Hemin promotes the reaction [[the compound co-treated with Galactosamine] results in increased expression of HMOX1 protein] (PMID 35691465)
- HMOX1 protein affects the reaction [Plant Extracts inhibits the reaction [the compound results in increased expression of NOS2 protein]] (PMID 23352929)
- HMOX1 protein inhibits the reaction [Dimethyl Fumarate inhibits the reaction [the compound results in increased abundance of Dinoprostone]] (PMID 23942037)
- HMOX1 protein inhibits the reaction [the compound results in increased abundance of Nitrites] (PMID 23942037)
- HMOX1 protein inhibits the reaction [[the compound results in increased activity of TLR4 protein] which results in increased expression of IFNB1 mRNA] (PMID 20861358)
- HMOX1 protein inhibits the reaction [the compound results in increased expression of IFNB1 mRNA] (PMID 20861358)
- HMOX1 protein inhibits the reaction [the compound results in increased expression of TNF protein] (PMID 23942037)
- HMOX1 protein inhibits the reaction [Probucol inhibits the reaction [the compound results in increased abundance of Dinoprostone]] (PMID 23942037)
- HMOX1 protein promotes the reaction [3-hydroxyflavone inhibits the reaction [the compound results in increased activity of NOS2 protein]] (PMID 14563492)
- HMOX1 protein promotes the reaction [baicalein inhibits the reaction [the compound results in increased activity of NOS2 protein]] (PMID 14563492)
- HMOX1 protein promotes the reaction [kaempferol inhibits the reaction [the compound results in increased activity of NOS2 protein]] (PMID 14563492)
- HMOX1 protein promotes the reaction [[the compound co-treated with Nicotine] results in increased expression of ZFP36 mRNA] (PMID 24095726)
- HMOX1 protein promotes the reaction [the compound results in increased expression of IL10 protein] (PMID 21444764)
- HMOX1 protein promotes the reaction [the compound results in increased expression of ZFP36 mRNA] (PMID 24095726)
- HMOX1 protein promotes the reaction [MAPK9 protein inhibits the reaction [the compound results in decreased expression of TNF protein]] (PMID 19667931)
- HMOX1 protein promotes the reaction [Nicotine inhibits the reaction [the compound results in increased expression of TNF mRNA]] (PMID 24095726)
- HMOX1 protein promotes the reaction [Nicotine inhibits the reaction [the compound results in increased expression of ZFP36 mRNA]] (PMID 24095726)
- HMOX1 protein promotes the reaction [Quercetin inhibits the reaction [the compound results in increased activity of NOS2 protein]] (PMID 14563492)
- HMOX1 protein promotes the reaction [Resveratrol inhibits the reaction [the compound results in increased expression of TNF protein]] (PMID 23942037)
- [Industrial Waste co-treated with the compound] results in increased expression of HMOX1 mRNA (PMID 32339640)
- [Inorganic Chemicals co-treated with the compound] results in increased expression of HMOX1 mRNA (PMID 32339640)
- KT 5720 inhibits the reaction [Dinoprostone inhibits the reaction [the compound results in increased expression of HMOX1 protein]] (PMID 24003391)
- KT 5720 promotes the reaction [the compound results in increased activity of HMOX1 protein] (PMID 24003391)
- KT 5720 promotes the reaction [the compound results in increased expression of HMOX1 protein] (PMID 24003391)
- liensinine promotes the reaction [the compound results in increased expression of HMOX1 protein] (PMID 38692452)
- linderalactone promotes the reaction [[the compound co-treated with Curcumin] results in increased expression of HMOX1 protein] (PMID 37741124)
- [the compound co-treated with 1-dodecylsulfonyl-5N,6O-oxomethylidenenojirimycin] results in increased expression of HMOX1 protein (PMID 29191728)
- [the compound co-treated with 2-(3-benzoyl)-4-hydroxy-1,1-dioxo-2H-1,2-benzothiazine-2-yl-1-phenylethanone] affects the expression of HMOX1 protein (PMID 27523796)
- [the compound co-treated with 2-(3-benzoyl)-4-hydroxy-1,1-dioxo-2H-1,2-benzothiazine-2-yl-1-phenylethanone] results in increased expression of HMOX1 mRNA (PMID 27523796)
- [the compound co-treated with Curcumin] results in increased expression of HMOX1 protein (PMID 37741124)
- [the compound co-treated with Galactosamine] results in increased expression of HMOX1 mRNA (PMID 35691465)
- [the compound co-treated with Galactosamine] results in increased expression of HMOX1 protein (PMID 35691465)
- [the compound co-treated with N-bromotaurine] results in increased expression of HMOX1 protein (PMID 15309569)
- [the compound co-treated with N-chlorotaurine] results in increased expression of HMOX1 protein (PMID 15309569)
- [the compound co-treated with Nicotine] results in increased expression of HMOX1 mRNA (PMID 24095726)
- [the compound co-treated with Nicotine] results in increased expression of HMOX1 protein (PMID 24095726)
- [the compound co-treated with Quercetin] results in increased expression of HMOX1 mRNA (PMID 23735482)
- [the compound co-treated with Quercetin] results in increased expression of HMOX1 protein (PMID 23735482)
- the compound promotes the reaction [Indirubin E804 results in increased expression of HMOX1 mRNA] (PMID 23107598)
- luteolin-7-O-glucuronide promotes the reaction [the compound results in increased expression of HMOX1 protein] (PMID 32187984)
- malvidin inhibits the reaction [the compound results in decreased expression of HMOX1 protein] (PMID 38135199)
- maytenonic acid promotes the reaction [the compound results in increased expression of HMOX1 mRNA] (PMID 27751938)
- maytenonic acid promotes the reaction [the compound results in increased expression of HMOX1 protein] (PMID 27751938)
- morroniside promotes the reaction [the compound results in increased expression of HMOX1 protein] (PMID 34029560)
- NFE2L2 protein affects the reaction [cobaltiprotoporphyrin promotes the reaction [the compound results in increased expression of HMOX1 protein]] (PMID 25171655)
- [NFE2L2 protein results in increased expression of HMOX1] affects the reaction [alpha-viniferin results in decreased susceptibility to the compound] (PMID 24859013)
- [Organic Chemicals co-treated with the compound] results in increased expression of HMOX1 mRNA (PMID 32339640)
- [Ozone co-treated with the compound] results in increased expression of HMOX1 protein (PMID 38749002)
- palmatine inhibits the reaction [the compound results in decreased expression of HMOX1 protein] (PMID 36169195)
- [Particulate Matter co-treated with the compound] results in increased expression of HMOX1 mRNA (PMID 29689377)
- Plant Extracts promotes the reaction [the compound results in increased expression of HMOX1 mRNA] (PMID 23352929)
- Plant Extracts promotes the reaction [the compound results in increased expression of HMOX1 protein] (PMID 23352929)
- Quercetin promotes the reaction [the compound results in increased expression of HMOX1 mRNA] (PMID 26505893)
- Quercetin promotes the reaction [the compound results in increased expression of HMOX1 protein] (PMID 26505893)
- Saponins inhibits the reaction [the compound results in decreased expression of HMOX1 protein] (PMID 26363199)
- SB 203580 inhibits the reaction [17-hydroxyjolkinolide B promotes the reaction [the compound results in increased expression of HMOX1 protein]] (PMID 22080918)
- S Ht31 promotes the reaction [the compound results in increased expression of HMOX1 protein] (PMID 24003391)
- Silymarin promotes the reaction [[the compound co-treated with Galactosamine] results in increased expression of HMOX1 mRNA] (PMID 35691465)
- Silymarin promotes the reaction [[the compound co-treated with Galactosamine] results in increased expression of HMOX1 protein] (PMID 35691465)
- [Simvastatin co-treated with the compound] results in increased expression of HMOX1 protein (PMID 18073186, 21925249)
- [[Simvastatin co-treated with the compound] results in increased expression of HMOX1 protein] which affects the localization of RELA protein (PMID 18073186)
- [[Simvastatin co-treated with the compound] results in increased expression of HMOX1 protein] which results in increased abundance of Superoxides (PMID 18073186)
- [[Simvastatin co-treated with the compound] results in increased expression of HMOX1 protein] which results in increased phosphorylation of NFKBIA protein (PMID 18073186)
- sodium arsenite promotes the reaction [the compound results in increased expression of HMOX1 mRNA] (PMID 30635848)
- [sodium arsenite results in increased abundance of Arsenic] promotes the reaction [the compound results in increased expression of HMOX1 protein] (PMID 33049506)
- STAT3 protein promotes the reaction [[the compound co-treated with Nicotine] results in increased expression of HMOX1 mRNA] (PMID 24095726)
- TLR4 gene mutant form inhibits the reaction [the compound results in increased expression of HMOX1 mRNA] (PMID 23000425)
- [tricarbonyldichlororuthenium (II) dimer co-treated with the compound] results in increased expression of HMOX1 protein (PMID 33049506)
- zinc protoporphyrin inhibits the reaction [8-oxoberberine promotes the reaction [[the compound co-treated with Galactosamine] results in increased expression of HMOX1 mRNA]] (PMID 35691465)
- zinc protoporphyrin inhibits the reaction [8-oxoberberine promotes the reaction [[the compound co-treated with Galactosamine] results in increased expression of HMOX1 protein]] (PMID 35691465)
- zinc protoporphyrin inhibits the reaction [[the compound co-treated with 2-(3-benzoyl)-4-hydroxy-1,1-dioxo-2H-1,2-benzothiazine-2-yl-1-phenylethanone] results in increased expression of HMOX1 mRNA] (PMID 27523796)
- zinc protoporphyrin inhibits the reaction [the compound results in increased expression of HMOX1 protein] (PMID 24003391)
- zinc protoporphyrin inhibits the reaction [[Simvastatin co-treated with the compound] results in increased expression of HMOX1 protein] (PMID 21925249)
- zinc protoporphyrin inhibits the reaction [[sodium arsenite results in increased abundance of Arsenic] promotes the reaction [the compound results in increased expression of HMOX1 protein]] (PMID 33049506)
- [zinc protoporphyrin results in increased expression of HMOX1 protein] inhibits the reaction [the compound results in increased expression of NOS2 protein] (PMID 19376148)
- HNF4A protein results in increased susceptibility to the compound (PMID 21131441)
- HOXA4 protein promotes the reaction [the compound results in increased expression of IL6 protein] (PMID 21131441)
- HOXA4 protein promotes the reaction [the compound results in increased expression of TNF protein] (PMID 21131441)
- HOXA4 protein results in increased susceptibility to the compound (PMID 21131441)

Compound: Lipopolysaccharides (MeSH D008070)
